MNXR175073: xenobiotic-transporting ATPase

Reaction: 10-deoxymethymycin [side 1] + H(+) [side 2] + ADP [side 2] + phosphate [side 2] = 10-deoxymethymycin [side 2] + ATP [side 2] + H2O [side 2]
Mass and charge balanced. Transport between compartments.
Compounds:
- 10-deoxymethymycin (MNXM1363803; chebi:63307), C25H44NO6, charge 1, SMILES CC[C@H]1OC(=O)[C@H](C)[C@@H](O[C@@H]2O[C@H](C)C[C@H]([NH+](C)C)[C@H]2O)[C@@H](C)C[C@@H](C)C(=O)/C=C/[C@H]1C
- H(+) (MNXM1; mnx:PROTON), H, charge 1, SMILES [H+]
- ADP (MNXM40333; chebi:456216), C10H12N5O10P2, charge -3, SMILES NC1=NC=NC2=C1N=CN2[C@@H]1O[C@H](COP(=O)([O-])OP(=O)([O-])[O-])[C@@H](O)[C@H]1O
- phosphate (MNXM9; chebi:43474), HO4P, charge -2, SMILES [H]OP(=O)([O-])[O-]
- ATP (MNXM3; chebi:30616), C10H12N5O13P3, charge -4, SMILES NC1=NC=NC2=C1N=CN2[C@@H]1O[C@H](COP(=O)([O-])OP(=O)([O-])OP(=O)([O-])[O-])[C@@H](O)[C@H]1O
- H2O (WATER; mnx:WATER), H2O, charge 0, SMILES [H]O[H]
EC numbers: 3.6.3.44 (Transferred entry: 7.6.2.2)

The same reaction in each source database:
- ModelSEED rxn18770 (xenobiotic-transporting ATPase; 3.6.3.44-RXN.ce.metaexp.CPD-13830_CPD-13830; ATP phosphohydrolase (steroid-exporting); ATP phosphohydrolase (xenobiotic-exporting); MDR protein; P-glycoprotein; PDR protein; multidrug-resistance protein; pleiotropic-drug-resistance protein; steroid-transporting ATPase): H2O [inside] + ATP [inside] + YC-17 [inside] = ADP [inside] + Phosphate [inside] + H+ [inside] + YC-17 [outside]
